PI3K/Akt signaling pathwayThe PI3K/Akt signaling pathway regulates cell growth, survival, metabolism, and angiogenesis
Recent advances in bladder cancer stem cells (BCSCs): A descriptive review of emerging therapeutic targets. Shuai Li, et al. iScience. 2025 Jul 18;28(7). PMC12240100, F5

PI3K/Akt signaling pathwayThe PI3K/Akt signaling pathway regulates cell growth, survival, metabolism, and angiogenesis. Activated by receptor tyrosine kinases (RTKs) upon ligand binding, PI3K generates PIP3, which recruits and activates Akt. Akt phosphorylates key targets like mTOR (promoting protein synthesis), GSK3 (inhibiting apoptosis), and FOXO (suppressing pro-apoptotic genes). PTEN negatively regulates the pathway, preventing excessive cell proliferation.Figure created using BioRender.com

Possible Homo sapiens genes, matched automatically to the figure's text: EGFR, PDK1, MDM2, TSC1, TSC2, RHEB
